Seven FDA-approved agents for the treatment of kidney cancer targeting the von Hippel–Lindau (VHL) tumour suppressor pathway
Treating advanced kidney cancer—miles to go before we sleep. W. Marston Linehan, et al. Nat Rev Clin Oncol. ;10(11):614-615. PMC4174460, Figure 1

The seven FDA-approved agents for the treatment of kidney cancer targeting the von Hippel–Lindau (VHL) tumour suppressor pathway.

Candidate Homo sapiens genes, from OCR of the figure and alias matching: VHL, MTOR, TGFA, EGFR
